Protein tyrosine (cpd11704) in ModelSEED biochemistry

formula C10H10N2O3R2, charge 0, mass 208.0; SMILES *NC(=O)[C@H](Cc1ccc(O)cc1)NC(*)=O

Synonyms: [Protein]-L-tyrosine

KEGG C00585

Formed in:
- H2O + Protein tyrosine phosphate <=> Phosphate + Protein tyrosine (rxn06182, EC 3.1.3.48)
Consumed in:
- ATP + Protein tyrosine <=> ADP + H+ + Protein tyrosine phosphate (rxn06181, EC 2.7.10.1, 2.7.10.2)
- 3-phosphoadenylylsulfate + Protein tyrosine <=> Adenosine 3-5-bisphosphate + H+ + Protein tyrosine-O-sulfate (rxn06183, EC 2.8.2.20)